Events in order:
1. Molecular initiating event: Antagonism, Thyroid Receptor [molecular level]
2. Key event: Hippocampal gene expression, Altered [tissue level]
3. Key event: Hippocampal anatomy, Altered [tissue level]
4. Key event: Hippocampal Physiology, Altered [tissue level]
5. Adverse outcome: Cognitive function, decreased [individual level]

Causal links:
- Antagonism, Thyroid Receptor -> Hippocampal gene expression, Altered (adjacent, evidence moderate, quantitative understanding low)
- Hippocampal gene expression, Altered -> Hippocampal anatomy, Altered (adjacent, evidence moderate, quantitative understanding low)
- Hippocampal anatomy, Altered -> Hippocampal Physiology, Altered (adjacent, evidence moderate, quantitative understanding low)
- Hippocampal Physiology, Altered -> Cognitive function, decreased (adjacent, evidence high, quantitative understanding moderate)
- Antagonism, Thyroid Receptor -> Cognitive function, decreased (non-adjacent, evidence moderate, quantitative understanding low)

Taxa (evidence): human (high), mouse (high)
Life stages: During brain development (high)
Sex: Male (high), Female (high)

Name: Thyroid Receptor Antagonism and Subsequent Adverse Neurodevelopmental Outcomes in Mammals
Adverse outcome pathway 300, AOP-Wiki. Short name: TR Antagonism and DNT
OECD status: Under Development

Abstract:
This AOP describes one adverse outcome that may result from the antagoism of thyroid receptors (TR) durng brain. Chemical or other stressor antagnoism of TR, the molecular-initiating event (MIE), results in abnormal gene transcription. TR mediated genes are essential for normal mammalian brain development, both prenatally and postnatally, and abnormal modulation of the these genes during critical developmental windows for brain development can resutl in atypical neuroanatomical and neurophysiocal development, with subsequent adverse effects on teh developmetn of cognitive functions. Therefore, chemicals or other stressors that interfere with TR mediated genes have the potential to cause result in adverse neurodevelopmental effects in offspring. Herein, we discuss the implications of developmental TR antagonism for hippocampal anatomy, function, and ultimately neural function controlled by the hippocampus. The biochemistry of normal TR function is well known across species. The hippocampus is known to be critically involved in cognitive, emotional, and memory function. The adverse consequences of TR antagnoism depends the severity, developmental timing, and impacts on different TR isoforms, indicating that exposure to TR antagonoists may produce different effects at different developmental windows of exposure. The overall weight of evidence for this AOP is strong. Gaps in our understanding include the roles of TR isoforms and the relationship of TH-dependent gene expression in the complexities of brain development. Although quantitative information at all levels of KERs is limited a number of applications of this AOP have been identified.
Note that this AOP links the MIE, TR antagonism through a new KER to an existing KE in the AOP42. So all of the KEs, KERs and AO subsequent to the new MIE and KE already exist in the AOPWIki and have been reviewed by EAGMST.

Regulatory relevance (Cognitive function, decreased):
A prime example of impairments in cognitive function as the adverse outcome for regulatory action is developmental lead exposure and IQ function in children (Bellinger, 2012). In addition, testing for the impact of chemical exposures on cognitive function, often including spatially-mediated behaviors, is an integral part of both EPA and OECD developmental neurotoxicity guidelines (USEPA, 1998; OECD, 2007).

Domain of applicability:
- Chemicals: This AOP may be restricted to a limited number of chemical structures that antagonize thyroid receptors. Recent work from high-throughput testing of the Tox21 library of pharmaceutial and environmental chemcials suggests that only a 3 of the 8,305 unique structures tested were confirmed as antagonists (Paul-Friedman et al., 2019). This is likely due to the very restrictive ligand-binding pocket for TRs (Meerts et al. 2001).
- Sex: This AOP applies to males and females. Disruption of thyroid receptor mediated gene expression during fetal and early postnatal develop, as well as the subsequent adverse impacts on nervous system development are similar in both sexes. There are no compelling data to suggest sex differences in susceptibility.
- Life stages: The relevant life stages for this AOP are fetal and early postnatal ages during critical windows of nervous system development where thyroid receptor gene expresion guides normal development of the brain. Many studies have demonstrated clear windows of developmental susceptibility, with different brain regions showing distinct ontogenetic profiles for TH driven brain development. It should be noted that the majority of evidence for this statement is derived from stressor expsoures that alter TH levels in tissues rather than perturbations of TR action. This AOP does not apply to adult life states.
- Taxonomic: Based on the majority of the available evidence the taxonomic applicability domains of this AOP is mammals. Most evidence for this AOP has been gathered primarily from laboratory rodents and humans. However, there are supporting data from amphibians demonstrating the importance of TR mediatived gene expresion for development of the brain. Due to the conserved nature of TR transcriptional activity, this AOP is likely to be applicable to other classes of vertebrates where thyroid hormones drive development of the nervous system (e.g., birds, fish, reptiles). However, species-specific differences in development and compensatory endocrine responses may influence the outcomes, particularly from a quantitative standpoint. According to the evaluation of the empirical taxonomic domain of applicability (tDOA) of an adverse outcome pathway network for thyroid hormone system disruption (THSD) by Haigis et al., 2023, the level of confidence for a linkage between TR antagonism and reduced thyroid hormone (TH) levels, as well as for a linkage between THSD and developmental neurotoxicity (DNT) in general, was considered high for mammals and fish. For amphibians, the level of confidence was evaluated to be high for a linkage between TR antagonism and reduced TH levels and moderate for a linkage between THSD and DNT in general. In addition, the level of confidence was considered moderate for birds for a linkage between THSD and DNT in general. This was supported by structural protein conservation analysis by Lalone et al., 2018 and Haigis et al., 2023. Structural protein conservation of mammalian, amphibian, fish, reptilian and avian TRα/β was found compared to the human (Homo sapiens) protein target using the U.S. Environmental Protection Agency’s Sequence Alignment to Predict Across Species Susceptibility (SeqAPASS v6.0; seqapass.epa.gov/seqapass/) tool, while acknowledging the potential existence of interspecies differences in conservation. While there is some in vitro evidence of TR antagonism available in birds, evidence of a clear linkage with THSD is not available. Evidence specifically linking THSD to decreased cognitive function in nonmammalian vertebrates is generally missing as well. No empirical evidence linking TR antagonism or decreased cognitive function to THSD was found for reptiles. This taxon is considered part of the plausible tDOA based on the evaluation by Haigis et al., 2023. Scientific inference and the presence of comparable neurological structures indicate that decreased cognitive function can plausibly be measured and is plausibly linked to THSD (Hussan et al., 2022, Naumann et al., 2015, Rivera and Lock, 2008).

Essentiality of the key events:
It is widely accepted that each of the key events is essential.
- Molecular Initiating Event: The molecular initiating event, i.e. antagonism fo TRs, is the essential event that initiates this AOP, as supported by in vitro and in vivo evidence. TRs control and mediate a wide varity of genes during development. A number of studies have demonstrated that mutations in TRA1 and TRa2 result in clear alteration in gene expression in the developing brain.
- Hippocampal Gene Expression, Altered: It is well established specific genomic pathways underlie the progression of a number of neurodevelopmental processes in the hippocampus. There is some evidence from ex vivo studies that administration of growth factors will reverse the hippocampal dysplasia seen in Jacob/Nsfm knockout mice (Spilker et al., 2016). Less is known about the impact of hormone replacement on TH-responsive gene expression and the qualitative and quantitative relationships between altered TH-dependent gene expression in this brain region and altered hippocampal cytoarchitectural anatomy.
- Hippocampal anatomy, altered: It is well accepted that normal hippocampal anatomy is critical for hippocampal physiological function, and that alterations in anatomy lead to altered neuronal activity in the hippocampus (Lee et al., 2015; Grant et al., 1992; Spilker et al., 2016).
- Hippocampal physiology, altered: It is a well-accepted assertion that hippocampal synaptic integrity and neuronal plasticity are essential for spatial information processing in animals and spatial and episodic memory in humans. However, other brain regions also can influence these complex behaviors. Limited data from studies in BDNF knockout animals demonstrate that deficits in hippocampal synaptic transmission and plasticity, and downstream behaviors can be rescued with recombinant BDNF (Aarse et al., 2016; Andero et al., 2014).
- Cognitive function, decreased: It is a well-known fact that TH are critical for normal nervous system development (Williams et al., 2008). And this includes development of the hippocampus which plays a major role in spatial, temporal, and contextual memory. Indeed, most developed countries check for childhood hypothyroidism at birth to immediately begin replacement therapy. This has been shown to alleviate most adverse impacts of hypothyroidism in congenitally hypothyroid children (Derksen-Lubsen and Verkerk 1996; Zoeller and Rovet, 2004). The essentiality of the relationship between decreased TH levels and this adverse outcome is well accepted. Decreased cognitive function specific to the hippocampal region are particularly associated with decrements in memory and learning domains of cognition.

Known modulating factors:
Modulating Factor (MF) | Influence or Outcome | KER(s) involved
| |

Quantitative considerations:
Assessment of quantitative understanding of the AOP: Currently, there are no data that allow a quantiative assement of the impact of modulation of TR mediated gene expression and changes in gene expression in the brain. The majority of the evidence for the KER linking the MIE to altered gene expression in the brain is derived from TR knockout models in mice and mutations in both mice and humans. For the rest of the KERs in this AOP, there is a limited amount of data from dose-response studies (mostly from studies on TPO inhition - see AOP42) demonstrating increasing impact with increasing chemical dose for all the KEs, and the direct and indirect KERs. At present, the overall quantitative understanding of the AOP is insufficient to directly link a measure of chemical potency as a TR antagonist to a quantitative prediction of effect on cognitive function (e.g., IQ in humans, learning deficits in rodents). Empirical information on dose-response relationships for the MIE and intermediate KEs, currently unavailable, would inform a computational, predictive model for TR antagonist mediated gene changes that resutl in adverse congnitive development.

Potential applications:
Applications of the AOP for chemical induced changes in cognitive development may be limited by the very restrictive ligand-binding pockets for TRs (Meerts et al. 2001).

References:
Haigis A-C., Vergauwen L., LaLone C.A., Villeneuve D.L., O'Brien J.M., Knapen D. (2023). Cross-species applicability of an adverse outcome pathway network for thyroid hormone system disruption. Toxicol Sci. 195, 1-27.
Hussan, M. T., Sakai, A., and Matsui, H. (2022). Glutamatergic pathways in the brains of turtles: A comparative perspective among reptiles, birds, and mammals. Front. Neuroana. 16, 937504.
Lalone, C. A., Villeneuve, D. L., Doering, J. A., Blackwell, B. R., Transue, T. R., Simmons, C. W., Swintek, J., Degitz, S. J., Williams, A. J., and Ankley, G. T. (2018).
Naumann, R. K., Ondracek, J. M., Reiter, S., Shein-Idelson, M., Tosches, M. A., Yamawaki, T. M., and Laurent, G. (2015). The reptilian brain. Curr. Biol. 25, R317–R321
Rivera, S., and Lock, B. (2008). The reptilian thyroid and parathyroid glands. Vet. Clin. North Am. Exot. Anim. Pract. 11, 163–175, viii.